Organism: Homo sapiens
Source: PhosphoSitePlus regulatory sites

Modified sites with a known effect (4):
- K160 ubiquitylation: KRENDKVkYEVTEDV | domain BAR_3 | function: intracellular localization | note: Akt activation and gluconeogenesis | PMID 23909487
- S401 phosphorylation: ALEAVTPsPSFQQRH | process: signaling pathway regulation | note: adiponectin signalling pathway | PMID 21562756
- S410 phosphorylation: SFQQRHEsLRPAAGQ | function: molecular association, regulation; receptor recycling, induced; receptor recycling, altered | process: endocytosis, inhibited | protein binding: OCRL (disrupted) | PMID 17765681; 29212031
- S430 phosphorylation: ARTSSSGsLGSESTN | process: signaling pathway regulation | note: mediates stress-induced insulin resistance | PMID 22685300

Protein: APPL1 (adaptor protein, phosphotyrosine interacting with PH domain and leucine zipper 1)
Protein type: Adaptor/scaffold; Nuclear receptor co-regulator
UniProt: Q9UKG1
